From Genetics of Inflammatory Bowel Disease Towards Mechanistic Insights
From Genetics of Inflammatory Bowel Disease Towards Mechanistic Insights. Daniel B. Graham, et al. Trends Immunol. ;34(8):371-378. PMC3735683, F3

Identification of genes in the ROS pathway point to neutrophils as key cellular mediators of IBD, while functional studies implicated ROS in antibacterial defense, autophagy, and epithelial healing. Thus, genetics can be used to define a mechanism-based subset of IBD patients and guide treatment.

Automatic matches of the figure's words to Homo sapiens gene names (unchecked): DUOX2, NCF2, NCF4
